Reactions and enzymes of one metabolic pathway
1. UDP-N-acetylmuramoyl-pentapeptide + undecaprenyl phosphate = UMP + N-acetylmuramoyl-pentapeptide-diphosphoundecaprenol
   enzyme: phospho-N-acetylmuramoyl-pentapeptide-transferase (EC 2.7.8.13) [Escherichia coli K-12 mraY; Bacillus subtilis subsp. subtilis str. 168 mraY]
   note: natural substrates
   ids: KEGG R05630; MetaCyc PHOSNACMURPENTATRANS-RXN; BRENDA BS402203
2. Undecaprenyl-diphospho-N-acetylmuramoyl-L-alanyl-D-glutamyl-meso-2,6-diaminopimeloyl-D-alanyl-D-alanine + UDP-N-acetyl-alpha-D-glucosamine <=> Undecaprenyl-diphospho-N-acetylmuramoyl-(N-acetylglucosamine)-L-alanyl-D-glutamyl-meso-2,6-diaminopimeloyl-D-alanyl-D-alanine + UDP
   enzyme: undecaprenyldiphospho-muramoylpentapeptide beta-N-acetylglucosaminyltransferase (EC 2.4.1.227) [Escherichia coli K-12 murG; Bacillus subtilis subsp. subtilis str. 168 murG]
   note: The enzyme also works when the lysine residue is replaced by meso- 2,6-diaminoheptanedioate (meso-2,6-diaminopimelate, A2pm) combined with adjacent residues through its L-centre, as it is in Gram- negative and some Gram-positive organisms.; natural substrates
   ids: KEGG R05032,R06174; MetaCyc NACGLCTRANS-RXN
3. nascent peptidoglycan with (L-alanyl-gamma-D-glutamyl-meso-2,6-diaminopimeloyl-D-alanyl-D-alanine) pentapeptide + Und-PP-[beta-D-GlcNAc-(1rarr4)]-MurNAc-L-Ala-gamma-D-Glu-meso-DAP-D-Ala-D-Ala = nascent peptidoglycan with (L-alanyl-gamma-D-glutamyl-meso-2,6-diaminopimeloyl-D-alanyl-D-alanine) pentapeptide + di-trans,octa-cis-undecaprenyl diphosphate
   enzyme: peptidoglycan glycosyltransferase (EC 2.4.1.129)
   note: natural substrates, generic
   ids: MetaCyc RXN-16650
4. Und-PP-[beta-D-GlcNAc-(1rarr4)]-MurNAc-L-Ala-gamma-D-Glu-meso-DAP-D-Ala-D-Ala + H+ = Und-PP-[beta-D-GlcNAc-(1rarr4)]-MurNAc-L-Ala-gamma-D-Glu-meso-DAP-D-Ala-D-Ala + H+
   enzyme: no enzyme assigned
   note: This reaction represents (imperfectly) lipid II flippase activity - the PMF dependent movement or 'flipping' of lipid II from the inner leaflet of a bilayer membrane to the outer leaflet.; natural substrates
   ids: MetaCyc TRANS-RXN0-286
Gene names in square brackets are Swiss-Prot proteins with that EC number.

Pathway: peptidoglycan biosynthesis I (meso-diaminopimelate containing) (MetaCyc pathway; reactions matched in BKMS-react)